Reaction: 3-cyano-L-alanine = CO2 + beta-aminopropionitrile
Mass and charge balanced.

The same reaction in each source database:
- KEGG: 3-Cyano-L-alanine <=> 3-Aminopropiononitrile + CO2
- ModelSEED: H+ + L-3-Cyanoalanine = CO2 + 3-Aminopropiononitrile

Names: 3-cyano-L-alanine carboxy-lyase (3-aminopropiononitrile-forming); R06614
EC numbers: 4.1.1.-
Source identifiers: KEGG R06614, ModelSEED rxn04465
MetaNetX MNXR110393
